Reaction class: N1b-N1c:*-C1a:C1a+C1a-C1a+C1a
KEGG reaction class RC00732 (atom-type changes at the reaction centre, the different atoms and the matched atoms)

Substrate-product pairs
Dimethylamine / Trimethylamine

Reactions
Trimethylamine + H2O + Electron-transferring flavoprotein <=> Dimethylamine + Formaldehyde + Reduced electron-transferring flavoprotein (R02511)
Trimethylamine + Coenzyme M <=> 2-(Methylthio)ethanesulfonate + Dimethylamine (R09124)
Trimethylamine + Co(I) corrinoid protein <=> Dimethylamine + Methyl-Co(III) corrinoid protein (R10016)

Pathways
Methane metabolism (rn00680)
Metabolic pathways (rn01100)
Microbial metabolism in diverse environments (rn01120)
Carbon metabolism (rn01200)

Orthologs
dimethylamine/trimethylamine dehydrogenase [EC:1.5.8.1 1.5.8.2] (K00317)
[methyl-Co(III) methylamine-specific corrinoid protein]:coenzyme M methyltransferase [EC:2.1.1.247] (K14082)
trimethylamine---corrinoid protein Co-methyltransferase [EC:2.1.1.250] (K14083)
trimethylamine corrinoid protein (K14084)
